Regulon: FMN regulon
Species: Enterobacter sp. 638
Database: RegPrecise 3
Biological process: Riboflavin biosynthesis
Effector: Flavin mononucleotide
Regulator family: RF00050
Regulog: FMN - Enterobacteriales
Regulator type: RNA regulatory element
Size: 1 genes in 1 operons
Method: comparative genomics reconstruction; positions are relative to the first gene's start codon

Regulated operons:
- ribB. Element: CGATCAAGTCGGGCA... at -107 (score 123.7). Genes: ribB (Ent638_3453): 3,4-dihydroxy-2-butanone 4-phosphate synthase.
